PTPRJ
Organism: Homo sapiens
Identifier: Q12913
Protein name: Receptor-type tyrosine-protein phosphatase eta

Regulation collected from pathway and interaction resources:
- EGFR (Epidermal growth factor receptor) acts on PTPRJ [HINT, HPRD, Lit-BM-17, PhosphoPoint, SPIKE; PMID 19836242, 9115287, 19167335]
- MET (Hepatocyte growth factor receptor) acts on PTPRJ [HINT, HPRD, IntAct, PhosphoPoint; PMID 12475979, 12370829, 19167335]
- PDGFRB (Platelet-derived growth factor receptor beta) acts on PTPRJ [HINT, HPRD, IntAct, PhosphoPoint; PMID 10821867, 12062403, 19167335]
- SRC (Proto-oncogene tyrosine-protein kinase Src) activates PTPRJ [PhosphoSite, REACH, SIGNOR, Sparser, iPTMnet; PMID 24583284, 26556953, 22898603]
- CTNNB1 (Catenin beta-1) activates PTPRJ [HINT, HPRD, IntAct, SPIKE, Wang; PMID 12370829, 19167335]
- FYN (Tyrosine-protein kinase Fyn) activates PTPRJ [PhosphoSite, REACH, SIGNOR, Sparser, iPTMnet; PMID 26556953, 22898603]
- CDH5 (Cadherin-5) activates PTPRJ [REACH, Wang; PMID 24583284]
- CSNK2A1 (Casein kinase II subunit alpha) activates PTPRJ [SIGNOR; PMID 24583284]
- KDR (Vascular endothelial growth factor receptor 2) activates PTPRJ [IntAct, Wang; PMID 18936167]
- MARCHF9 (E3 ubiquitin-protein ligase MARCHF9) inhibits PTPRJ [SIGNOR; PMID 19457934]
- SCD5 (Stearoyl-CoA desaturase 5) acts on PTPRJ [ICELLNET; PMID 21813734]
- SDC2 (Syndecan-2) acts on PTPRJ [connectomeDB2020; PMID 21813734]
- THBS1 (Thrombospondin-1) acts on PTPRJ [connectomeDB2020; PMID 22308318]
- Signalling regulators without a cited paper, each activates PTPRJ: CTNNA1, VEGFA [Wang]
- FOXP3 (Forkhead box protein P3) regulates transcription of PTPRJ [HTRIdb; PMID 20554955]
- hsa-miR-328-3p targets the mRNA of PTPRJ [miRTarBase; PMID 22564856]
- Phosphorylation at Tyr1311 by FYN [PhosphoSite, REACH, SIGNOR, Sparser; PMID 26556953, 22898603]; SRC [PhosphoSite, REACH, SIGNOR, Sparser; PMID 26556953, 22898603]
- Phosphorylation at Thr1318 by CSNK2A1 [SIGNOR; PMID 24583284]
- Phosphorylation at Tyr1320 by FYN [PhosphoSite, REACH, SIGNOR, Sparser; PMID 26556953, 22898603]; SRC [PhosphoSite, REACH, SIGNOR, Sparser; PMID 26556953, 22898603]
- Binding partners, no direction known: GAB1 [HINT, IntAct; PMID 12475979, 19167335]; PTPRJ [HINT, IntAct, Lit-BM-17; PMID 15978577, 11526512, 19167335]

Intercellular roles and location: adhesion, cell adhesion, cell surface, extracellular, intracellular, plasma membrane, plasma membrane transmembrane, receptor, secreted, transmembrane
SIGNOR pathways: Acute Myeloid Leukemia
NetPath pathways: B cell receptor (BCR); T Cell Receptor (TCR)